Pathway figure: Primary pathway for gamma-hydroxybutyric acid synthesis and elimination
Paper: GHB acid: A rage or reprive. Prakhar Kapoor, et al. J Adv Pharm Technol Res. 2013 Oct-Dec;4(4):173-178. PMC3853692, F2
Candidate Homo sapiens genes, from OCR of the figure and alias matching: MLST8

Caption: Primary pathway for gamma-hydroxybutyric acid synthesis and elimination. GABA = Gamma-aminobutyric acid, GBL = Gamma-butyrolactone
